Pathway figure: Schematic diagram illustrating an overview of cellular injury and inflammatory-mediated steps in development of leiomyoma as compared with uterine scar formation caused by mechanical injury (i.e., myomectomy and cesarean delivery)
Paper: Proinflammatory and Profibrotic Mediators: Principal Effectors of Leiomyoma Development as a Fibrotic Disorder. Nasser Chegini. Semin Reprod Med. ;28(3):180-203. PMC3057653, F1
Automatic matches of the figure's words to Homo sapiens gene names (unchecked): RPS4X, AGER, CD14, CD163, CD163L1, CD207, CD209, CD36, CD68, CLEC7A, COLEC12, CXCL16, LY75, MARCO, MEGF10, MRC1, MSR1, OLR1, SCARA3, SCARA5, SCARB1, SCARB2, SCARF1, SCARF2, SSC4D, SSC5D, STAB1, STAB2, CXCL10, CXCL11, CXCL12, CXCL13, CXCL14, CXCL9, PF4, CXCL1, CXCL2, CXCL3, CXCL5, CXCL6, CXCL8, PPBP, ANGPT1, ANGPT2, ANGPT4, AREG, BDNF, CSF1, EFNA1, EFNA2, EFNA3, EFNA4, EFNA5, EGF, EREG, FGF1, FGF10, FGF16, FGF17, FGF18, FGF19, FGF2, FGF20, FGF21, FGF22, FGF23, FGF3, FGF4, FGF5, FGF6, FGF7, FGF8, FGF9, FLT3LG, HGF, IGF1, IGF2, INS, KITLG, NGF, NTF3, NTF4, PDGFA, PDGFB, PDGFC, PDGFD, PGF, TGFA, VEGFA, VEGFB, VEGFC, VEGFD, TGFB1, TGFB2, TGFB3, AP1S2, HADHA, PLAT, TNF, CCL5, COL6A1, COL6A2, COL6A3, COL6A5, COL6A6, COL7A1, COL8A1, COL8A2, COL9A1, COL9A2, COL9A3, COL10A1, COL11A1, COL11A2, COL12A1, COL13A1, COL14A1, COL15A1, COL16A1, COL17A1, COL18A1, COL19A1, COL20A1, COL21A1, COL22A1, COL23A1, COL24A1, COL25A1, COL26A1, COL27A1, COL28A1, COL1A1, COL1A2, COL4A1, COL4A2, COL4A3, COL4A4, COL4A5, COL4A6, COL5A1, COL5A2, COL5A3, VTN, CSF2, FGF11, FGF12, FGF13, FGF14, SERPINE1, SERPINB2, CCL11, CCL24, CCL26, ITGA1, ITGA10, ITGA11, ITGA2, ITGA2B, ITGA3, ITGA4, ITGA5, ITGA6, ITGA7, ITGA8, ITGA9, ITGAD, ITGAE, ITGAL, ITGAM, ITGAV, ITGAX, ITGB1, ITGB2, ITGB3, ITGB4, ITGB5, ITGB6, ITGB7, ITGB8, ITGBL1

Caption: Schematic diagram illustrating an overview of cellular injury and inflammatory-mediated steps in development of leiomyoma as compared with uterine scar formation caused by mechanical injury (i.e., myomectomy and cesarean delivery). Cellular/tissue injuries and generation of an inflammatory response, either at a small scale (microenvironment) or an extended area (myomectomy/cesarean delivery), results in individual and combined regulatory interactions among several proinflammatory and profibrotic mediators. These mediators, including cytokines, chemokines, growth factors, eicosanoids, proteases, and extracellular matrix (ECM), activate and cause myoblasts and resident fibroblasts differentiation into myofibroblastic phenotype. In addition, possible participation of fibrocytes, which are derived from bone marrow and through circulation reside at the site of inflamed/injury, as well as transformation of vascular endothelial cell into mesenchymal cells, also exist to transform into myofibroblastic phenotype. Collectively, myofibroblasts are highly responsive to the action of various mediators, including cytokines and chemokines, and they produce and deposit various components of ECM that are essential for tissue repair process. Continuous inflammation, excess myofibroblastic transformation, and production of large quantity of ECM with concurrent reduced degradation represent a pathway that leads to development of either leiomyoma and/or scar tissue formation. EGF, endothelial growth factor; FGF, fibroblast growth factor; GM-CSF, granulocyte-macrophage colony-stimulating factor; IGF, insulinlike growth factor; IL, interleukin; LT, leukotriene; MCP, monocyte chemoattractant protein; MIP, macrophage inflammatory protein; MMP, metalloproteinase; PAI, plasminogen activator inhibitor; PG, prostaglandin; RANTES, regulated upon activation, normal T-cell expressed and secreted; TBX, thromboxane; TGF, transforming growth factor; TNF, tumor necrosis factor; TIMP, tissue inhibitor of metalloproteinase; tPA, tissue plasminogen activator; VEGF, vascular endothelial growth factor.
